RHEA:64284: 2-phenylethylamine + pyruvate = 2-phenylacetaldehyde + L-alanine

Left side:
- 2-phenylethylamine [2-phenylethanaminium]: CHEBI:225237; formula C8H12N, charge 1; SMILES [NH3+]CCc1ccccc1
- pyruvate: CHEBI:15361; formula C3H3O3, charge -1; SMILES CC(=O)C(=O)[O-]
Right side:
- 2-phenylacetaldehyde [phenylacetaldehyde]: CHEBI:16424; formula C8H8O, charge 0; SMILES O=CCc1ccccc1
- L-alanine [L-alanine zwitterion]: CHEBI:57972; formula C3H7NO2, charge 0; SMILES C[C@H]([NH3+])C(=O)[O-]
Reaction SMILES (left to right): [NH3+]CCC1=CC=CC=C1.CC(=O)C(=O)[O-]>>[H]C(=O)CC1=CC=CC=C1.C[C@H]([NH3+])C(=O)[O-]
Status: approved, chemically balanced.

Enzymes curated in Swiss-Prot (1 proteins, 1 organisms):
- Caulobacter vibrioides (strain ATCC 19089 / CIP 103742 / CB 15) (Caulobacter crescentus): aptA, Omega-aminotransferase (Q9A3Q9; experimental; PMID:18239415)

Literature: PMID:18239415
